MetaCyc pathway class: Phytyl Diphosphate Biosynthesis

ModelSEED biochemistry holds 3 reactions in this class.

Broader classes: Phylloquinol Biosynthesis; Quinol and Quinone Biosynthesis; Diterpenoid Biosynthesis; Cofactor, Prosthetic Group, Electron Carrier, and Vitamin Biosynthesis; Terpenoid Biosynthesis; Secondary Metabolite Biosynthesis

Reactions placed directly in the class:
rxn14142 | dihydrogeranylgeranyl-diphosphate:NADP+ oxidoreductase | NADPH + H+ + Geranylgeranyl diphosphate => NADP + Dihydrogeranylgeranyl diphosphate | EC 1.3.1.-; dG'0 -14.7 +/- 0.5 kcal/mol (eQuilibrator)
rxn14094 | tetrahydrogeranylgeranyl-diphosphate:NADP+ oxidoreductase | NADPH + H+ + Dihydrogeranylgeranyl diphosphate => NADP + Tetrahydrogeranylgeranyl diphosphate | EC 1.3.1.-; dG'0 -14.7 +/- 0.5 kcal/mol (eQuilibrator)
rxn14261 | phytyl-diphosphate:NADP+ oxidoreductase | NADPH + H+ + Tetrahydrogeranylgeranyl diphosphate => NADP + Phytyl diphosphate | EC 1.3.1.-; dG'0 -14.7 +/- 0.5 kcal/mol (eQuilibrator)